Ortholog: chemotaxis protein CheX
KEGG ortholog K03409
Symbol: cheX

Pathways:
  Bacterial chemotaxis (map02030)

Functional classification:
  KEGG Orthology (KO) > Brite Hierarchies > Protein families: signaling and cellular processes > Bacterial motility proteins
  Bacterial motility proteins > Flagellar system > Chemotaxis proteins > Two component system proteins

Cross-references:
  COG: COG1406

References:
  Park SY et al. Structure and function of an unusual family of protein phosphatases: the bacterial chemotaxis proteins CheC and CheX. Mol Cell 16:563-74 (2004) doi:10.1016/j.molcel.2004.10.018
  Miller LD et al. Diversity in bacterial chemotactic responses and niche adaptation. Adv Appl Microbiol 66:53-75 (2009) doi:10.1016/S0065-2164(08)00803-4
